Disorders of the PI3K-AKT-PTEN pathway
Developmental Disease and Cancer: Biological and Clinical Overlaps. Alfonso Bellacosa. Am J Med Genet A. ;0(11):2788-2796. PMC4251736, F4

Disorders of the PI3K-AKT-PTEN pathway. Up- and down-arrows indicate activating (gain-of-function) and inhibiting (loss-of-function) mutations, respectively.

Candidate Homo sapiens genes, from OCR of the figure and alias matching: PIK3CA, PIK3R2, AKT1, AKT2, AKT3, PIK3R1, PTEN
Candidate Mus musculus genes, from OCR of the figure and alias matching: Pik3ca, Pik3r2, Akt1, Akt2, Akt3, Pik3r1, Pten
